Compound: Protodeoxyviolaceinic acid
KEGG compound C21131
Also called: Protodeoxyviolaceinate

Properties
* Formula: C21H15N3O2
* Exact mass: 341.1164
* Mol weight: 341.3627

Reactions
* 2 IPA imine <=> Protodeoxyviolaceinic acid (R11131)
* Protodeoxyviolaceinic acid + Oxygen + NADPH + H+ <=> Deoxyviolaceinic acid + NADP+ + H2O (R11132, EC 1.14.13.224)
* Protodeoxyviolaceinic acid + NADPH + Oxygen + H+ <=> Protoviolaceinic acid + NADP+ + H2O (R11134, EC 1.14.13.217)
* Protodeoxyviolaceinic acid + NADH + H+ + Oxygen <=> Protoviolaceinic acid + NAD+ + H2O (R11158, EC 1.14.13.217)
* Protodeoxyviolaceinic acid + Oxygen + NADH + H+ <=> Deoxyviolaceinic acid + NAD+ + H2O (R11374, EC 1.14.13.224)

Pathways
* Staurosporine biosynthesis (map00404)
* Metabolic pathways (map01100)
* Biosynthesis of secondary metabolites (map01110)

Modules
* Violacein biosynthesis, tryptophan => violacein (M00808)

Cross-references
* PubChem: 313046611
